L 706000
Homo sapiens, Comparative Toxicogenomics Database, MeSH C087257

Interactions in context:
- L 706000 binds to and results in decreased activity of KCNH2 protein (PMID 11005845, 12388285)
